Regulog: UgpR - Thermotogales
Species: Thermotogales
Database: RegPrecise 3
Biological process: Possibly alpha-mannosides utilization
Regulator family: LacI
Regulator type: Transcription factor
Regulation mode: repressor
Genomes: Thermotoga maritima MSB8 (6 genes); Thermotoga neapolitana DSM 4359 (6 genes); Thermotoga petrophila RKU-1 (8 genes); Thermosipho melanesiensis BI429 (3 genes); Thermotoga lettingae TMO (5 genes); Thermosipho africanus TCF52B (2 genes); Thermotoga naphthophila RKU-10 (8 genes)
Most common sites: ATATGTAAGCGCTTACAGGA, TTATGTAAGCGCTTACAGGA, AATTGTAAACGCTTACAAAG, TTATGGAAACGATTACATAT, ATATGAAAAGGATTACACAA, ATATGTAAGCGTTTACAAAA

Regulated gene orthologs, most conserved first:
- ugpR (Predicted regulator of alpha-mannoside utilization, LacI family): 6 of 7 genomes (TM1856, CTN_0791, Tpet_0941, Tmel_0763, Tlet_1033, Tnap_0613)
- ugpE (Predicted alpha-mannoside ABC transporter, substrate binding protein): 6 of 7 genomes (TM1855, CTN_0790, Tpet_0942, Tlet_1032, THA_1964, Tnap_0612)
- TM1852 (Predicted glycosylase, COG2152): 6 of 7 genomes (TM1852, CTN_0787, Tpet_0947, Tmel_0764, Tlet_1029, Tnap_0607)
- ugpF (Predicted alpha-mannoside ABC transporter, permease protein 1): 5 of 7 genomes (TM1854, CTN_0789, Tpet_0945, Tlet_1031, Tnap_0609)
- ugpG (Predicted alpha-mannoside ABC transporter, permease protein 2): 5 of 7 genomes (TM1853, CTN_0788, Tpet_0946, Tlet_1030, Tnap_0608)
- mnnA (Alpha-mannosidase (EC 3.2.1.24)): 4 of 7 genomes (TM1851, CTN_0786, Tpet_0948, Tnap_0606)
- Tpet_0943 (conserved hypothetical protein): 3 of 7 genomes (Tpet_0943, THA_1965, Tnap_0611)
- Tpet_0944 (glycosyl transferase group 1): 2 of 7 genomes (Tpet_0944, Tnap_0610)
- aglA (Maltodextrin glucosidase (EC 3.2.1.20)): 1 of 7 genomes (Tmel_0765)
